aflatoxins biosynthetic gene cluster (FunBGCs FBGC00053)

Organism: Aspergillus flavus AF13
Core enzymes: NR-PKS

Genes, in cluster order
- aflT (AAS90092.1; 537 aa, +): major facilitator superfamily transporter AflT
- pksA (AAS90093.1; 2109 aa, -): polyketide synthase PksA
- nor-1 (AAS90110.1; 271 aa, +): short-chain dehydrogenase/reductase Nor-1
- fas-2/hexA (AAS90111.1; 1671 aa, -): fatty acid synthase subunit alpha Fas-2/HexA
- fas-1/hexB (AAS90095.1; 1888 aa, +): fatty acid synthase subunit beta Fas-1/HexB
- AflR (AAS90091.1; 444 aa, -): transcription factor AflR
- aflJ (AAS90096.1; 438 aa, +): transcriptional coactivator AflJ
- adhA (AAS90097.1; 278 aa, +): short-chain dehydrogenase/reductase AdhA
- estA (AAS90098.1; 314 aa, +): esterase EstA
- norA (AAS90094.1; 388 aa, +): aldo-keto reductase NorA
- ver-1 (AAS90099.1; 262 aa, +): short-chain dehydrogenase/reductase Ver-1
- verA (AAS90100.1; 493 aa, +): cytochrome P450 monooxygenase VerA
- avnA (AAS90101.1; 495 aa, -): cytochrome P450 monooxygenase AvnA
- verB (AAS90102.1; 500 aa, -): cytochrome P450 monooxygenase VerB
- avfA (AAS90112.1; 282 aa, -): short-chain dehydrogenase/reductase AvfA
- omtB (AAS90103.1; 386 aa, -): methyltransferase OmtB
- omtA (AAS90104.1; 418 aa, -): methyltransferase OmtA
- ordA (AAS90105.1; 528 aa, +): cytochrome P450 monooxygenase OrdA
- vbs (AAS90106.1; 643 aa, +): glucose-methanol-choline family oxidoreductase VBS
- cypX (AAS90107.1; 508 aa, -): cytochrome P450 monooxygenase CypX
- moxY (AAS90108.1; 581 aa, +): FAD-dependent monooxygenase MoxY
- ordB (AAS90109.1; 266 aa, -): short-chain dehydrogenase/reductase OrdB
- hypA (AAS90113.1; 498 aa, -): dioxygenase HypA

References: PMID 15528514, doi:10.1128/AEM.70.11.6518-6524.2004